Automatic matches of the figure's words to Homo sapiens gene names (unchecked): GSK3B, APC, CTNNB1

Caption: Wnt signals in two different ways depending upon the activation (canonical) or the non-activation (non canonical) of β-catenin. In the canonical Wnt pathway (A), the binding of Wnt to Frizzled (Fzd) receptors activates Dishevelled (Dvl), which prevents the phosphorylation and the following ubiquitination of β-catenin. If β-catenin is not phosphorylated, it can thus accumulate in the cytoplasm and then translocate to the nucleus, where it activates Wnt target genes by interacting with the TCF/LEF family of transcription factors. In the non-canonical Wnt pathway (B), the binding of specific Wnt isoforms (Wnt 4, 5a, 11) to Fzd can activate Dvl but the downstream signal pathways involve small GTPases and the C-Jun N-terminal kinase (JNK) instead of β-catenin. Once activated, Dvl leads to increased intracellular Ca2+ levels that activate a number of proteins, including PKA, CaMK and NFAT. Acting as transcription factors, these proteins may activate downstream effectors that are crucial regulators of different cellular responses, such as planar cell polarity and cytoskeletal rearrangement.
Paper: Development of the Bile Ducts: Essentials for the Clinical Hepatologist. Mario Strazzabosco, et al. J Hepatol. ;56(5):1159-1170. PMC3328609, F3
Pathway figure: Development of the Bile Ducts: Essentials for the Clinical Hepatologist
